Organism: Bradyrhizobium sp. (strain ORS 278)

Sub-pathway: glycine from L-serine
Step 1 of 1: Serine hydroxymethyltransferase, gene glyA (BRADO4430), UniProt A4YW97, EC 2.1.2.1
  (6R)-5,10-methylene-5,6,7,8-tetrahydrofolate + glycine + H2O = (6S)-5,6,7,8-tetrahydrofolate + L-serine [RHEA:15481]
  Cofactors: pyridoxal 5'-phosphate
  Location: Cytoplasm
  Evidence for the pathway: by sequence model

Pathway: glycine biosynthesis (amino-acid biosynthesis) in Bradyrhizobium sp. (strain ORS 278).
